EC 1.14.99.1: prostaglandin-endoperoxide synthase

Reaction catalysed:
- (5Z,8Z,11Z,14Z)-eicosatetraenoate + AH2 + 2 O2 = prostaglandin H2 + A + H2O
Other names: PG synthetase; prostaglandin G/H synthase; prostaglandin synthase; prostaglandin synthetase
Comments:
- Acts both as a dioxygenase and as a peroxidase.
Class: Oxidoreductases (EC 1.-.-.-) > Acting on paired donors, with incorporation or reduction of molecular oxygen. The oxygen incorporated need not be derived from O2 (EC 1.14.-.-) > Miscellaneous (EC 1.14.99.-)
Rhea reactions: (5Z,8Z,11Z,14Z)-eicosatetraenoate + AH2 + 2 O2 = prostaglandin H2 + A + H2O (RHEA:23728)
Cofactors recorded on its proteins: heme b (17)
Pathways recorded on its proteins:
- Lipid metabolism; prostaglandin biosynthesis (17)

Swiss-Prot proteins (17 in 11 organisms):
- Bos taurus (Bovine): PTGS1 (O62664), PTGS2 (O62698)
- Canis lupus familiaris (Dog) (Canis familiaris): PTGS1 (Q8HZR1)
- Cavia porcellus (Guinea pig): PTGS2 (P70682)
- Equus caballus (Horse): PTGS2 (O19183)
- Gallus gallus (Chicken): PTGS2 (P27607)
- Homo sapiens (Human): PTGS1 (P23219), PTGS2 (P35354)
- Mus musculus (Mouse): Ptgs1 (P22437), Ptgs2 (Q05769)
- Neogale vison (American mink) (Mustela vison): PTGS2 (O62725)
- Oryctolagus cuniculus (Rabbit): PTGS1 (O97554), PTGS2 (O02768)
- Ovis aries (Sheep): PTGS1 (P05979), PTGS2 (P79208)
- Rattus norvegicus (Rat): Ptgs1 (Q63921), Ptgs2 (P35355)
